Caption: Pathway analysis indicates the association of our selected antigenic proteins with T2DM related vital pathways, immune signaling system and GLUT-1 receptors
Paper: Polyvalent therapeutic vaccine for type 2 diabetes mellitus: Immunoinformatics approach to study co-stimulation of cytokines and GLUT1 receptors. Syed Aun Muhammad, et al. BMC Mol Cell Biol. 2020;21:56. PMC7376330, F8
Pathway figure: Pathway analysis indicates the association of our selected antigenic proteins with T2DM related vital pathways, immune signaling system and GLUT-1 receptors
